Curated chemical-gene interactions, Comparative Toxicogenomics Database
Organism: Homo sapiens

The compound analog results in increased expression of protein:
- BAX, TNFRSF10A, TNFRSF10B (PMID 25930665)

The compound analog results in decreased expression of protein:
- BCL2, BIRC2, XIAP (PMID 25930665)

The compound analog results in increased activity of protein:
- CASP3, CASP8, CASP9 (PMID 25930665)

The compound analog results in increased cleavage of protein:
- BID (PMID 25930665)

Interactions in context:
- acetyl-isoleucyl-glutamyl-threonyl-aspartyl-aldehyde inhibits the reaction [the compound analog results in increased activity of CASP3 protein] (PMID 25930665)
- acetyl-isoleucyl-glutamyl-threonyl-aspartyl-aldehyde inhibits the reaction [TNFSF10 protein promotes the reaction [the compound analog results in increased activity of CASP3 protein]] (PMID 25930665)
- TNFSF10 protein promotes the reaction [the compound analog results in increased activity of CASP3 protein] (PMID 25930665)
- acetyl-isoleucyl-glutamyl-threonyl-aspartyl-aldehyde inhibits the reaction [the compound analog results in increased activity of CASP8 protein] (PMID 25930665)
- acetyl-isoleucyl-glutamyl-threonyl-aspartyl-aldehyde inhibits the reaction [TNFSF10 protein promotes the reaction [the compound analog results in increased activity of CASP8 protein]] (PMID 25930665)
- TNFRSF10A protein affects the reaction [TNFSF10 protein promotes the reaction [the compound analog results in increased activity of CASP8 protein]] (PMID 25930665)
- TNFRSF10B protein affects the reaction [TNFSF10 protein promotes the reaction [the compound analog results in increased activity of CASP8 protein]] (PMID 25930665)
- TNFSF10 protein promotes the reaction [the compound analog results in increased activity of CASP8 protein] (PMID 25930665)
- acetyl-isoleucyl-glutamyl-threonyl-aspartyl-aldehyde inhibits the reaction [the compound analog results in increased activity of CASP9 protein] (PMID 25930665)
- acetyl-isoleucyl-glutamyl-threonyl-aspartyl-aldehyde inhibits the reaction [TNFSF10 protein promotes the reaction [the compound analog results in increased activity of CASP9 protein]] (PMID 25930665)
- acetyl-leucyl-glutamyl-histidyl-aspartal analog inhibits the reaction [the compound analog results in increased activity of CASP9 protein] (PMID 25930665)
- acetyl-leucyl-glutamyl-histidyl-aspartal analog inhibits the reaction [TNFSF10 protein promotes the reaction [the compound analog results in increased activity of CASP9 protein]] (PMID 25930665)
- TNFSF10 protein promotes the reaction [the compound analog results in increased activity of CASP9 protein] (PMID 25930665)
- TNFSF10 protein promotes the reaction [the compound analog results in increased expression of TNFRSF10A protein] (PMID 25930665)
- TNFSF10 protein promotes the reaction [the compound analog results in increased expression of TNFRSF10B protein] (PMID 25930665)
- TNFSF10 protein results in increased susceptibility to the compound analog (PMID 25930665)

Effects on cell and tissue processes:
- acetyl-isoleucyl-glutamyl-threonyl-aspartyl-aldehyde inhibits the reaction [the compound analog results in increased apoptotic process], in Hep G2 Cells (PMID 25930665)
- acetyl-leucyl-glutamyl-histidyl-aspartal analog inhibits the reaction [the compound analog results in increased apoptotic process], in Hep G2 Cells (PMID 25930665)
- the compound analog results in increased apoptotic process, in Hep G2 Cells (PMID 25930665)
- TNFRSF10A protein affects the reaction [TNFSF10 protein promotes the reaction [the compound analog results in increased apoptotic process]], in Hep G2 Cells (PMID 25930665)
- TNFRSF10B protein affects the reaction [TNFSF10 protein promotes the reaction [the compound analog results in increased apoptotic process]], in Hep G2 Cells (PMID 25930665)
- TNFSF10 protein promotes the reaction [the compound analog results in increased apoptotic process], in Hep G2 Cells (PMID 25930665)
- the compound analog results in decreased cell population proliferation, in HeLa Cells (PMID 25930665)
- the compound analog results in decreased cell population proliferation, in Breast, Cell Line, Tumor (PMID 25930665)
- the compound analog results in decreased cell population proliferation, in Brain, Cell Line, Tumor (PMID 25930665)
- the compound analog results in decreased cell population proliferation, in Hep G2 Cells (PMID 25930665)
- TNFSF10 protein promotes the reaction [the compound analog results in decreased cell population proliferation], in Hep G2 Cells (PMID 25930665)
- the compound analog results in increased negative regulation of mitotic cell cycle, in Hep G2 Cells (PMID 25930665)

Compound: hispanolone (MeSH C501367)
